Pathway figure: Homocysteine metabolic pathway
Paper: Analysis of MTHFR, CBS, Glutathione, Taurine, and Hydrogen Sulfide Levels in Retinas of Hyperhomocysteinemic Mice. Xuezhi Cui, et al. Invest Ophthalmol Vis Sci. 2017 Apr;58(4):1954-1963. PMC5381329, F1
Text mining of the figure suggests these Homo sapiens genes: MTR, MTHFR, CBS, CTH
Text mining of the figure suggests these Mus musculus genes: thf, Mtr, Mthfr, Cbs, Cth, hs

Caption: Homocysteine metabolic pathway. Homocysteine sits at the intersection of the remethylation and transsulfuration pathways. In the remethylation pathway, THF is converted to N5,N10-methylenetetrahydrofolate and then to MTHF by methylenetetrahydrofolate reductase (encoded by the gene Mthfr). The methyl group is donated to Hcy and in the presence of methionine synthase (encoded by Mtr), and B12 is converted to methionine. Methionine is used in many methyl transfer reactions. When the diet is replete with methionine, Hcy is converted, via the transsulfuration pathway, to cystathionine by cystathionine-β-synthase (encoded by Cbs) and then converted to cysteine via the action of cystathionase (encoded by Cth, also abbreviated Cse) in the presence of B6. Cysteine is converted to several beneficial downstream products, some of which are essential for retinal function (glutathione and taurine). This current work investigated at the RNA and protein levels various aspects of this pathway in mice heterozygous for Mthfr and Cbs, which have mild Hhcy. Figure adapted with permission from Markand S, Saul A, Roon P, et al. Retinal ganglion cell loss and mild vasculopathy in methylene tetrahydrofolate reductase (Mthfr)-deficient mice: a model of mild hyperhomocysteinemia. Invest Ophthalmol Vis Sci. 2015;56:2684–2695.
